MNXR206298: reaction in the MetaNetX namespace

Reaction: 1-Docosatetraenoyglycerophosphoethanolamine (22:4, Delta 7, 10, 13, 16) (MNXM1560720) + R total 2 position (MNXM1563867) = 1,2-distearoylphosphatidylethanolamine (MNXM733922) + H2O (WATER)
Not balanced or not checked.

The same reaction in each source database:
- VMH PE224_HSPLA2: Water + phosphatidylethanolamine => h + R total 2 position + 1-Docosatetraenoyglycerophosphoethanolamine (22:4, Delta 7, 10, 13, 16)
